Disease: Hypercalcemia infantile
KEGG disease H01371
Also called: Idiopathic infantile hypercalcemia
Category: Inherited metabolic disorder

Idiopathic infantile hypercalcemia is autosomal recessive disorder that is characterized by severe hypercalcemia, failure to thrive, vomiting, dehydration, and nephrocalcinosis. It has been reported that mutations in the vitamin D-metabolizing enzyme CYP24A1 cause this disease. The presence of CYP24A1 mutations explains the increased sensitivity to vitamin D in patients with idiopathic infantile hypercalcemia.

[Genes]
  (HCINF1) CYP24A1 (cytochrome P450 family 24 subfamily A member 1)
  (HCINF2) SLC34A1 (solute carrier family 34 member 1)

[Pathways]
  Steroid biosynthesis (hsa00100)
  Parathyroid hormone synthesis, secretion and action (hsa04928)

[Networks]
  Hormone/cytokine signaling (nt06325)

[Classification]
  Human diseases in ICD-11 classification > 05 Endocrine, nutritional or metabolic diseases > Metabolic disorders > Disorders of metabolite absorption or transport > 5C64  Disorders of mineral absorption or transport
  Pathway-based classification of diseases > Endocrine system > nt06325  Hormone/cytokine signaling

[Cross-references]
  ICD-11: 5C64.5
  MeSH: C562999
  OMIM: 143880 616963

[References]
  Schlingmann KP et al. Mutations in CYP24A1 and idiopathic infantile hypercalcemia. N Engl J Med 365:410-21 (2011) PMID:21675912 [CYP24A1]
  Schlingmann KP et al. Autosomal-Recessive Mutations in SLC34A1 Encoding Sodium-Phosphate Cotransporter 2A Cause Idiopathic Infantile Hypercalcemia. J Am Soc Nephrol 27:604-14 (2016) PMID:26047794 [SLC34A1]
